Oleoresin biosynthesis: steps and enzymes across species

Class: Terpene metabolism. Curated in 11 organisms.

Members:
- 1,8-cineole synthase, chloroplastic (EC 4.2.3.108), 3 proteins: (2E)-geranyl diphosphate + H2O = 1,8-cineole + diphosphate
- (-)-beta-phellandrene synthase 1, chloroplastic (EC 4.2.3.52), 3 proteins: (2E)-geranyl diphosphate = (-)-beta-phellandrene + diphosphate
- Bifunctional levopimaradiene synthase, chloroplastic (EC 4.2.3.32, 4.2.3.18, 4.2.3.132, 5.5.1.12), 3 proteins: (2E,6E,10E)-geranylgeranyl diphosphate = (+)-copalyl diphosphate; (+)-copalyl diphosphate = abieta-7,13-diene + diphosphate; (+)-copalyl diphosphate = abieta-8(14),12-diene + diphosphate; (+)-copalyl diphosphate = neoabietadiene + diphosphate
- Alpha-bisabolene synthase (EC 4.2.3.38), 3 proteins: (2E,6E)-farnesyl diphosphate = (E,R)-alpha-bisabolene + diphosphate
- Carene synthase, chloroplastic (EC 4.2.3.107), 2 proteins: (2E)-geranyl diphosphate = (+)-car-3-ene + diphosphate
- Bifunctional isopimaradiene synthase, chloroplastic (EC 4.2.3.44, 5.5.1.12), 2 proteins: (2E,6E,10E)-geranylgeranyl diphosphate = (+)-copalyl diphosphate; (+)-copalyl diphosphate = isopimara-7,15-diene + diphosphate
- Longifolene synthase (EC 4.2.3.58), 2 proteins: (2E,6E)-farnesyl diphosphate = longifolene + diphosphate
- (-)-alpha-pinene synthase 1, chloroplastic (EC 4.2.3.119, 4.2.3.120), 2 proteins: (2E)-geranyl diphosphate = (1S,5S)-beta-pinene + diphosphate; (2E)-geranyl diphosphate = (1S,5S)-alpha-pinene + diphosphate
- (+)-3-carene synthase 1, chloroplastic (EC 4.2.3.107), 2 proteins: (2E)-geranyl diphosphate = (+)-car-3-ene + diphosphate
- (-)-beta-phellandrene synthase 2, chloroplastic (EC 4.2.3.52), 2 proteins: (2E)-geranyl diphosphate = (-)-beta-phellandrene + diphosphate
- (+)-3-carene synthase 1, chloroplastic (EC 4.2.3.107, 4.2.3.113), 2 proteins: (2E)-geranyl diphosphate = (+)-car-3-ene + diphosphate; (2E)-geranyl diphosphate = terpinolene + diphosphate
- (+)-alpha pinene synthase 1, chloroplastic (EC 4.2.3.121), 2 proteins: (2E)-geranyl diphosphate = (1R,5R)-alpha-pinene + diphosphate
- (-)-alpha pinene synthase 1, chloroplastic (EC 4.2.3.119, 4.2.3.120), 2 proteins: (2E)-geranyl diphosphate = (1S,5S)-alpha-pinene + diphosphate; (2E)-geranyl diphosphate = (1S,5S)-beta-pinene + diphosphate
- (-)-beta-pinene synthase 1, chloroplastic (EC 4.2.3.120, 4.2.3.119), 2 proteins: (2E)-geranyl diphosphate = (1S,5S)-beta-pinene + diphosphate; (2E)-geranyl diphosphate = (1S,5S)-alpha-pinene + diphosphate
- Monofunctional isopimaradiene synthase, chloroplastic (EC 4.2.3.44), 2 proteins: (+)-copalyl diphosphate = isopimara-7,15-diene + diphosphate
- Monofunctional pimaradiene synthase (EC 4.2.3.147), 2 proteins: (+)-copalyl diphosphate = (-)-pimara-8(14),15-diene + diphosphate
- Monoterpene synthase like 1, chloroplastic (EC 4.2.3.-), 2 proteins
- (-)-alpha-pinene synthase 2, chloroplastic (EC 4.2.3.119, 4.2.3.120), 2 proteins: (2E)-geranyl diphosphate = (1S,5S)-beta-pinene + diphosphate; (2E)-geranyl diphosphate = (1S,5S)-alpha-pinene + diphosphate
- Bifunctional levopimaradiene synthase, chloroplastic (EC 4.2.3.32, 5.5.1.12), 1 protein: (2E,6E,10E)-geranylgeranyl diphosphate = (+)-copalyl diphosphate; (+)-copalyl diphosphate = abieta-8(14),12-diene + diphosphate
- Alpha-humulene synthase (EC 4.2.3.104), 1 protein: (2E,6E)-farnesyl diphosphate = alpha-humulene + diphosphate
- (R)-linalool synthase, chloroplastic (EC 4.2.3.26), 1 protein: (2E)-geranyl diphosphate + H2O = (R)-linalool + diphosphate
- Carene synthase 2, chloroplastic (EC 4.2.3.107), 1 protein: (2E)-geranyl diphosphate = (+)-car-3-ene + diphosphate
- Carene synthase 3, chloroplastic (EC 4.2.3.107), 1 protein: (2E)-geranyl diphosphate = (+)-car-3-ene + diphosphate
- Isopimaradiene synthase, chloroplastic (EC 4.2.3.-), 1 protein: (+)-copalyl diphosphate = isopimara-8(14),15-diene + diphosphate
- Bifunctional levopimaradiene synthase, chloroplastic (EC 4.2.3.18, 4.2.3.32), 1 protein: (+)-copalyl diphosphate = abieta-8(14),12-diene + diphosphate; (+)-copalyl diphosphate = abieta-7,13-diene + diphosphate
- (-)-limonene synthase, chloroplastic (EC 4.2.3.16), 1 protein: (2E)-geranyl diphosphate = (4S)-limonene + diphosphate
- (R)-linalool synthase 1, chloroplastic (EC 4.2.3.26), 1 protein: (2E)-geranyl diphosphate + H2O = (R)-linalool + diphosphate
- (R)-linalool synthase 2, chloroplastic (EC 4.2.3.26), 1 protein: (2E)-geranyl diphosphate + H2O = (R)-linalool + diphosphate
- Alpha-longipinene synthase (EC 4.2.3.80), 1 protein: (2E,6E)-farnesyl diphosphate = alpha-longipinene + diphosphate
- (-)-beta-phellandrene synthase 3, chloroplastic (EC 4.2.3.52), 1 protein: (2E)-geranyl diphosphate = (-)-beta-phellandrene + diphosphate
- (-)-beta-phellandrene synthase 4, chloroplastic (EC 4.2.3.52), 1 protein: (2E)-geranyl diphosphate = (-)-beta-phellandrene + diphosphate
- Delta-selinene-like synthase, chloroplastic (EC 4.2.3.76), 1 protein: (2E,6E)-farnesyl diphosphate = (+)-delta-selinene + diphosphate
- (+)-sabinene synthase, chloroplastic (EC 4.2.3.110), 1 protein: (2E)-geranyl diphosphate = (1R,5R)-sabinene + diphosphate
- (E,E)-alpha-farnesene synthase (EC 4.2.3.46, 4.2.3.106), 1 protein: (2E,6E)-farnesyl diphosphate = (3E,6E)-alpha-farnesene + diphosphate; (2E)-geranyl diphosphate = (E)-beta-ocimene + diphosphate
- (+)-3-carene synthase 2, chloroplastic (EC 4.2.3.107), 1 protein: (2E)-geranyl diphosphate = (+)-car-3-ene + diphosphate
- (-)-alpha-pinene synthase 1, chloroplastic (EC 4.2.3.119, 4.2.3.52, 4.2.3.120), 1 protein: (2E)-geranyl diphosphate = (1S,5S)-alpha-pinene + diphosphate; (2E)-geranyl diphosphate = (1S,5S)-beta-pinene + diphosphate; (2E)-geranyl diphosphate = (-)-beta-phellandrene + diphosphate
- (-)-beta-pinene synthase 2, chloroplastic (EC 4.2.3.120, 4.2.3.119), 1 protein: (2E)-geranyl diphosphate = (1S,5S)-beta-pinene + diphosphate; (2E)-geranyl diphosphate = (1S,5S)-alpha-pinene + diphosphate
- Alpha terpineol synthase, chloroplastic (EC 4.2.3.111, 4.2.3.112, 4.2.3.16, 3.1.7.11, 4.2.3.113), 1 protein: (2E)-geranyl diphosphate + H2O = (S)-alpha-terpineol + diphosphate; (2E)-geranyl diphosphate + H2O = (R)-alpha-terpineol + diphosphate; (2E)-geranyl diphosphate + H2O = (2E)-geraniol + diphosphate; (2E)-geranyl diphosphate = terpinolene + diphosphate; (2E)-geranyl diphosphate = (4S)-limonene + diphosphate
- Monoterpene synthase like 2, chloroplastic (EC 4.2.3.-), 1 protein
- (-)-camphene synthase, chloroplastic (EC 4.2.3.117, 4.2.3.121, 4.2.3.119, 4.2.3.120, 4.2.3.15, 4.2.3.105), 1 protein: (2E)-geranyl diphosphate = (1S,4R)-camphene + diphosphate; (2E)-geranyl diphosphate = (1R,5R)-alpha-pinene + diphosphate; (2E)-geranyl diphosphate = tricyclene + diphosphate; (2E)-geranyl diphosphate = beta-myrcene + diphosphate; (2E)-geranyl diphosphate = (1S,5S)-beta-pinene + diphosphate; (2E)-geranyl diphosphate = (1S,5S)-alpha-pinene + diphosphate
- Alpha terpineol synthase, chloroplastic (EC 4.2.3.111, 4.2.3.109, 4.2.3.108, 4.2.3.15), 1 protein: (2E)-geranyl diphosphate + H2O = (S)-alpha-terpineol + diphosphate; (2E)-geranyl diphosphate + H2O = 1,8-cineole + diphosphate; (2E)-geranyl diphosphate = beta-myrcene + diphosphate; (2E)-geranyl diphosphate = (1S,5S)-sabinene + diphosphate
- Bifunctional cis-abienol synthase, chloroplastic (EC 4.2.1.133, 4.2.3.140), 1 protein: 8-hydroxycopalyl diphosphate = cis-abienol + diphosphate; (2E,6E,10E)-geranylgeranyl diphosphate + H2O = 8-hydroxycopalyl diphosphate
- Bifunctional abietadiene synthase, chloroplastic (EC 4.2.3.18, 4.2.3.32, 4.2.3.132, 5.5.1.12), 1 protein: (2E,6E,10E)-geranylgeranyl diphosphate = (+)-copalyl diphosphate; (+)-copalyl diphosphate = abieta-7,13-diene + diphosphate; (+)-copalyl diphosphate = neoabietadiene + diphosphate; (+)-copalyl diphosphate = abieta-8(14),12-diene + diphosphate
- Bifunctional levopimaradiene synthase, chloroplastic (EC 4.2.3.32, 4.2.3.132, 5.5.1.12), 1 protein: (2E,6E,10E)-geranylgeranyl diphosphate = (+)-copalyl diphosphate; (+)-copalyl diphosphate = abieta-8(14),12-diene + diphosphate; (+)-copalyl diphosphate = neoabietadiene + diphosphate
- (-)-alpha-pinene synthase, chloroplastic (EC 4.2.3.119), 1 protein: (2E)-geranyl diphosphate = (1S,5S)-alpha-pinene + diphosphate
- (-)-alpha-terpineol synthase, chloroplastic (EC 4.2.3.111), 1 protein: (2E)-geranyl diphosphate + H2O = (S)-alpha-terpineol + diphosphate
- (+)-alpha-pinene synthase, chloroplastic (EC 4.2.3.121), 1 protein: (2E)-geranyl diphosphate = (1R,5R)-alpha-pinene + diphosphate
- Alpha-farnesene synthase (EC 4.2.3.46), 1 protein: (2E,6E)-farnesyl diphosphate = (3E,6E)-alpha-farnesene + diphosphate
- (E)-gamma-bisabolene synthase (EC 4.2.3.59), 1 protein: (2E,6E)-farnesyl diphosphate = (E)-gamma-bisabolene + diphosphate
- Bifunctional abietadiene synthase, chloroplastic (EC 4.2.3.18, 4.2.3.132, 5.5.1.12), 1 protein: (2E,6E,10E)-geranylgeranyl diphosphate = (+)-copalyl diphosphate; (+)-copalyl diphosphate = abieta-7,13-diene + diphosphate; (+)-copalyl diphosphate = neoabietadiene + diphosphate
- Limonene synthase, chloroplastic (EC 4.2.3.16), 1 protein: (2E)-geranyl diphosphate = (4S)-limonene + diphosphate
- Limonene/alpha-pinene synthase, chloroplastic (EC 4.2.3.119, 4.2.3.16), 1 protein: (2E)-geranyl diphosphate = (4S)-limonene + diphosphate; (2E)-geranyl diphosphate = (1S,5S)-alpha-pinene + diphosphate
- Myrcene synthase, chloroplastic (EC 4.2.3.15), 1 protein: (2E)-geranyl diphosphate = beta-myrcene + diphosphate
- Pinene synthase, chloroplastic (EC 4.2.3.119, 4.2.3.120), 1 protein: (2E)-geranyl diphosphate = (1S,5S)-alpha-pinene + diphosphate; (2E)-geranyl diphosphate = (1S,5S)-beta-pinene + diphosphate
- Delta-selinene synthase (EC 4.2.3.71, 4.2.3.76), 1 protein: (2E,6E)-farnesyl diphosphate = (1E,4E)-germacrene B + diphosphate; (2E,6E)-farnesyl diphosphate = (+)-delta-selinene + diphosphate; (2E,6E)-farnesyl diphosphate = (+)-guaia-6,9-diene + diphosphate
- Gamma-humulene synthase (EC 4.2.3.56), 1 protein: (2E,6E)-farnesyl diphosphate = gamma-humulene + diphosphate; (2E,6E)-farnesyl diphosphate = sibirene + diphosphate; (2E,6E)-farnesyl diphosphate = longifolene + diphosphate; (2E,6E)-farnesyl diphosphate = beta-himachalene + diphosphate; (2E,6E)-farnesyl diphosphate = gamma-himachalene + diphosphate; (2E,6E)-farnesyl diphosphate = alpha-himachalene + diphosphate
- Camphene synthase, chloroplastic (EC 4.2.3.117), 1 protein: (2E)-geranyl diphosphate = (1S,4R)-camphene + diphosphate
- Beta-phellandrene synthase, chloroplastic (EC 4.2.3.52), 1 protein: (2E)-geranyl diphosphate = (-)-beta-phellandrene + diphosphate
- Terpinolene synthase, chloroplastic (EC 4.2.3.113), 1 protein: (2E)-geranyl diphosphate = terpinolene + diphosphate
